Organism: Homo sapiens
Source: miRTarBase
Content: experimentally tested microRNA to target interactions; genes are those of the organism named

Weak evidence from HITS-CLIP, PMID 19536157 (4):
FZD2 DPYSL5 ST8SIA3 STARD8

Weak evidence from HITS-CLIP, PMID 23313552 (11):
FOLR1, TMED2, WFDC6, STK38, ATP6AP1, MICA, DNAL1, ABHD14A-ACY1, BRI3BP, NSD1, ACY1

Weak evidence from HITS-CLIP, PMID 23706177 (1):
- SAR1A (secretion associated Ras related GTPase 1A)

Weak evidence from HITS-CLIP, PMID 23824327 (9):
CYP2W1 DNAJC6 PDF PHAX PNRC1 SAMD9L SHE SULF2 TRIM14

Weak evidence from HITS-CLIP, PMID 27418678 (4):
CLSPN, LDB1, PDE3A, ZNF257

Weak evidence from PAR-CLIP, PMID 20371350 (2):
- CACNA1C (calcium voltage-gated channel subunit alpha1 C)
- TRIB1 (tribbles pseudokinase 1)

Weak evidence from PAR-CLIP, PMID 21572407 (5):
DR1, EMB, LCOR, TJAP1, TSPYL1

Weak evidence from PAR-CLIP, PMID 22012620 (5):
- CCDC117 (coiled-coil domain containing 117)
- FRK (fyn related Src family tyrosine kinase)
- HNRNPD (heterogeneous nuclear ribonucleoprotein D)
- LDHD (lactate dehydrogenase D)
- SLC12A7 (solute carrier family 12 member 7)

Weak evidence from PAR-CLIP, PMID 23446348 (17):
HOXC8, NKAP, CACYBP, PRPF4, PRKAR2A, SLC16A13, IVD, KCTD21, MINDY2, LMTK2, DNAJC8, H1-4, HYCC2, ARL5B, ZFP14, RAB9A, COX19

Weak evidence from PAR-CLIP, PMID 23592263 (14):
MCFD2, STAU1, BAK1, STS, NAA50, POGK, HNRNPUL1, POU2F1, SGPL1, DPM2, MAZ, SPRY4, RHOXF2B, CTNND1

Weak evidence from PAR-CLIP, PMID 24398324 (2):
KIF5B, EEF2

Weak evidence from PAR-CLIP, PMID 26701625 (15):
AP3M1, BAP1, CCND1, FBRS, FBXW7, GAN, GPR61, HMGA1, JADE2, NACC1, PPP2R1A, RPAP1, SETD7, SKI, SMC1A

Weak evidence from PAR-CLIP, PMID 27292025 (1):
- XKR4 (XK related 4)

microRNA: hsa-miR-4425
